Signaling networks downstream of SLAMF receptors in regulating immune cells
SLAMF receptors: key regulators of tumor progression and emerging targets for cancer immunotherapy. Jia Li, et al. Mol Cancer. 2025;24(NA). PMC12084948, F2

Roles of signaling networks downstream of SLAMF receptors in regulating immune cells. The homophilic interaction of SLAMF receptors between immune cells and target cells will trigger a cascade of downstream protein activation. Most signaling transmitted by SLAMF receptors needs the involvement of the SAP adaptor family having an SH2 domain, like SAP, EAT-2, and ERT. In contrast, some SLAMF receptors transmit signals in the SAP adaptors-independent manner but recruit inhibitory phosphatases containing the SH2 domain, such as SHIP, SHP-1, and SHP-2. Finally, these signaling pathways downstream of SLAMF receptors play different roles in regulating immune cells. However, the specific mechanisms of some roles are still unclear. The graph on the left shows the SAP-dependent signaling pathway of SLAMF receptors and their corresponding roles. The graph in the middle shows the SAP adaptors-independent signaling networks and their roles in regulating immune cells. The graph on the right shows the EAT-2-dependent signaling pathway of SLAMF receptors and their corresponding roles. Abbreviation: SAP, SLAMF-associated protein; EAT-2, Ewing’s sarcoma-associated transcript-2; ERT, EAT-2 related transducer; Th2, T helper 2; PKCθ, protein kinase C-theta; NF-κB, nuclear factor-kappa B; IFN-γ, interferon γ; Ca, calcium; c-CBL, c-Casitas B-lineage lymphoma; PLC-γ, phospholipase C gamma; Erk, extracellular signal-related kinase; SHIP, SH2-domain-containing inositol-5-phosphatase; SHP, SH2 domain-containing protein tyrosine phosphatases; Csk, C-terminal Src kinase. The figure is created with BioRender.com

Possible Homo sapiens genes, matched automatically to the figure's text: C2, SRC, SLAMF1, LRP1, SYK, DOK2, DOK1, VAV1, SLAMF6, SLAMF7
